EC 2.4.1.394: 4,6-alpha-GTase (BRENDA)

Protein in Limosilactobacillus reuteri: BJI45_02290 (Q5SBM0) [Bai 2015]
Natural substrates and products in Limosilactobacillus reuteri: linear maltooligosaccharide -> ? [Bai 2015]
Substrates and products in Limosilactobacillus reuteri: amylose V -> ? [Bai 2015]; amylose V + H2O -> ? (product: both hydrolysis and transferase activities occur. Besides the presence of alpha1->4 linkages, alpha1->6 linkages are newly formed. In the product mixture derived from amylose V, the alpha1->6/alpha1->4 linkage ratio increases up to 90:10. In the product mixture, free glucose, 4-substituted reducing glucose residues [-(1->4)-alpha-D-Glc], and a small amount of reducing-end glucose residues which are 6 substituted are detected) [Bai 2015]; maltodextrin -> ? [Bai 2015]; maltodextrin + H2O -> ? (i.e. short-chain alpha1->4-linked maltodextrins) [Bai 2015]; inactive with sucrose [Bai 2015]; Paselli MD6 -> ? [Bai 2015]; starch -> isomalto-/maltopolysaccharides [Bai 2015]
Metals and ions in Limosilactobacillus reuteri: Ca2+ (slightly activates) [Bai 2015]; Ca2+ (1 mM, hydrolysis reaction increases to 111%, transfer reaction to 422% of initial value, respectively) [Bai 2015]; EDTA (1 mM, 25% inhibition of hydrolysis reaction, transfer reaction increases to 388%) [Bai 2015]; Fe2+ (1 mM, 50% inhibition of hydrolysis reaction, transfer reaction increases to 175%) [Bai 2015]; K+ (1 mM, 14% inhibition of hydrolysis reaction, transfer reaction to 435% of initial value, respectively) [Bai 2015]; Mg2+ (1 mM, 6% inhibition of hydrolysis reaction, transfer reaction increases to 378% of initial value, respectively) [Bai 2015]; Mn2+ (slightly activates) [Bai 2015]; Mn2+ (1 mM, hydrolysis reaction increases to 125%, transfer reaction to 425% of initial value, respectively) [Bai 2015]; not affected by K+, Na+ and Mg2+ [Bai 2015]; Na+ (1 mM, hydrolysis reaction increases to 118%, transfer reaction to 404% of initial value, respectively) [Bai 2015]
Inhibitors (-) in Limosilactobacillus reuteri: Cu2+ (1 mM, 49% inhibition of hydrolysis reaction, complete inhibition of transfer reaction; strong inhibition) [Bai 2015]; EDTA (1 mM, 25% inhibition of hydrolysis reaction, transfer reaction increases to 388%) [Bai 2015]; Fe2+ (1 mM, 50% inhibition of hydrolysis reaction, transfer reaction increases to 175%; strong inhibition) [Bai 2015]; Fe3+ (1 mM, 65% inhibition of hydrolysis reaction, 15% inhibition of transfer reaction; strong inhibition) [Bai 2015]; K+ (1 mM, 14% inhibition of hydrolysis reaction, transfer reaction to 435% of initial value, respectively) [Bai 2015]; Mg2+ (1 mM, 6% inhibition of hydrolysis reaction, transfer reaction increases to 378% of initial value, respectively) [Bai 2015]
KM in Limosilactobacillus reuteri: for amylose V (Km value for hydrolysis reaction 0.5 g/l, for transfer reaction 0.69 g/l, pH 5.0, 55°C) [Bai 2015]
kcat in Limosilactobacillus reuteri: 9.06 s-1 for amylose V (hydrolysis reaction, pH 5.0, 55°C) [Bai 2015]; 36.22 s-1 for amylose V (transfer reaction, pH 5.0, 55°C) [Bai 2015]
Variants in Limosilactobacillus reuteri: removal of the variable N-terminal region of the GTFB enzyme (yielding construct GTFB734-1619) results in increased expression of soluble and active enzyme in Escherichia coli [Bai 2015]
pH optimum in Limosilactobacillus reuteri: 5 (both hydrolysis and transfer reactions) [Bai 2015]; 5 [Bai 2015]
Temperature optimum in Limosilactobacillus reuteri: 55 °C [Bai 2015]; 55 °C (both hydrolysis and transfer reactions) [Bai 2015]
Thermal stability in Limosilactobacillus reuteri: 40 °C (stable for more than 2 h) [Bai 2015]; 50-55 °C (at 50 and 55°C, the half-lives of both enzymes are less than 10 min. At 40°C, both enzymes are stable for more than 2 h. At lower temperature, the activities of both enzymes remain relatively high. The transferase activity does not change significantly in the range of 40 to 55°C) [Bai 2015]; 55 °C (half-life below 10 min) [Bai 2015]
Cloning in Limosilactobacillus reuteri: expressed in Escherichia coli BL21 Star (DE3) cells. Removing the variable N-terminal region results in increased expression of the soluble and active enzyme [Bai 2015]; expression in Escherichia coli [Bai 2015]
Purification in Limosilactobacillus reuteri: HiTrap column chromatography and Resource Q column chromatography [Bai 2015]
Application in Limosilactobacillus reuteri: food industry (the enzyme can synthesize soluble dietary starch fibers and displayes high conversion yields at relatively high substrate concentrations) [Bai 2015]
Names used in Limosilactobacillus reuteri: 4,6-alpha-glucanotransferase [Bai 2015]; 4,6-alpha-GTase [Bai 2015]; GtfB [Bai 2015]; GtfW [Bai 2015]
kcat/KM Value [1/(mM*s)] in Limosilactobacillus reuteri: Km/kcat value for hydrolysis reaction 18.5 l per s and g, for transfer reaction 53.0 l/s and g, pH 5.0, 55°C [Bai 2015]

Protein in Limosilactobacillus reuteri 121: studied in [Bai 2015]
Natural substrates and products in Limosilactobacillus reuteri 121: linear maltooligosaccharide -> ? [Bai 2015]
Substrates and products in Limosilactobacillus reuteri 121: amylose V -> ? [Bai 2015]; maltodextrin -> ? [Bai 2015]; Paselli MD6 -> ? [Bai 2015]; starch -> isomalto-/maltopolysaccharides [Bai 2015]

References:
[Bai 2015] Bai, Y.; van der Kaaij, R.M.; Leemhuis, H.; Pijning, T.; van Leeuwen, S.S.; Jin, Z.; Dijkhuizen, L. Biochemical characterization of the Lactobacillus reuteri glycoside hydrolase family 70 GTFB type of 4,6-alpha-glucanotransferase enzymes that synthesize soluble dietary starch fibers (2015), Appl. Environ. Microbiol., 81, 7223-7232.